Candidate Homo sapiens genes, from OCR of the figure and alias matching: KL, CFI, C3, C4A, F10, PROC, PLAT, PROCR, C5, LYN, VTN

Caption: The red and green colors represent the log2(FC) of the corresponding genes.
Paper: Comprehensive tissue-specific gene set enrichment analysis and transcription factor analysis of breast cancer by integrating 14 gene expression datasets. Wen-Xing Li, et al. Oncotarget. 2017 Jan 24;8(4):6775-6786. PMC5351668, Figure 6
Pathway figure: Comprehensive tissue-specific gene set enrichment analysis and transcription factor analysis of breast cancer by integrating 14 gene expression datasets
